Relations of Homo sapiens CRYM in Comparative Toxicogenomics Database, through Pathway Commons
This database curates links between chemicals and genes. Its gene-to-gene pairs are inferred by rule, often only because both genes are linked to the same chemical, so the cited papers may not show a direct effect.

CRYM has its expression controlled by KDM1A [PMID 29581250]; NOG [PMID 27188386]; PPARA [PMID 19710929].
CRYM is affected by 17beta-hydroxy-5alpha-androstan-3-one [PMID 29581250]; 4,4'-sulfonyldiphenol [PMID 31601247]; Archazolid B [PMID 25218289]; BKM120 [PMID 36139627]; Licochalcone B [PMID 33647349]; N(alpha)-methyl-L-tryptophan [PMID 31054353]; aflatoxin B1 [PMID 19770486, 27153756]; aldehyde [PMID 25014914]; all-trans-retinoic acid [PMID 21934132, 23724009]; benzo[a]pyrene [PMID 20106945, 26238291, 27901495, 32234424]; butanal [PMID 26079696]; carbamazepine [PMID 25979313]; crocidolite asbestos [PMID 25351596]; cyclosporin A [PMID 20106945, 27989131]; dorsomorphin [PMID 27188386]; entinostat [PMID 26272509, 27188386]; enzalutamide [PMID 29581250]; ethylparaben [PMID 37690743]; hydrogen peroxide [PMID 20044591]; ivermectin [PMID 32959892]; nickel atom [PMID 25583101]; paracetamol [PMID 29067470]; pentanal [PMID 26079696]; perfluorohexanesulfonic acid [PMID 25812627]; perfluorononanoic acid [PMID 25812627].
CRYM is affected by phenylmercury acetate [PMID 26272509, 27188386]; pirinixic acid [PMID 19710929]; polychlorobiphenyl [PMID 21334430]; propanal [PMID 26079696]; quercetin [PMID 21632981]; silicon dioxide [PMID 22300531, 25351596, 25895662]; sotorasib [PMID 36139627]; sunitinib [PMID 31533062]; tamoxifen [PMID 15590111]; temozolomide [PMID 31758290]; trametinib [PMID 36139627]; triclosan [PMID 30510588]; tris(2-butoxyethyl) phosphate [PMID 29024780]; valproic acid [PMID 19101580, 25979313, 28001369, 29154799, 29501571]; zinc oxide [PMID 27185063].